Hydroxyeicosatetraenoates
=========================

SwissLipids class SLM:000501319.
Parent class: Eicosanoid derivatives
ChEBI: CHEBI:131858
Lipid structures in the class: 30